Serine transporter in Arabidopsis thaliana
Subsystem of OptFlux repository model AraGEM, a genome-scale metabolic model of Arabidopsis thaliana. It holds 2 reactions.

- L-Serine_m [mitochondrion] ⇌ L-Serine_c [cytosol]. TCM10, no gene assigned.
- L-Serine_c [cytosol] ⇌ L-Serine_x [peroxisome]. TCX2, no gene assigned.